Starch and glucose Metabolism (PW122304)

Organism: Bacillus velezensis MRC5958
Category: Metabolic

Description:
The cellulase enzyme system consists of cellobiohydrolase, endoglucanase, and beta-glucosidase and has been extensively studied with respect to its biosynthesis, properties, mode of action, application, and, most recently, secretion mechanisms. A knowledge of the factors governing the biosynthesis and secretion of these enzymes at the molecular level will be useful in maximizing enzyme productivity in extracellular fluid.

Compounds and other labels in the diagram:
 C00013; D-Glucose 1-phosphate ; Uridine 5'-triphosphate; Uridine diphosphate glucose

References:
PMID 19502046